# deslorelin
Type: peptide

Targets:
- GnRH1 receptor [GNRHR] (agonist, full agonist; pKd 9.4-10.0; human; PMID 26398856)
- GnRH1 receptor [GNRHR] (agonist, full agonist; pKi 9.1-10.0; human; PMID 26398856)